Reaction: GTP + diphosphate + H(+) = guanosine 3'-diphosphate 5'-triphosphate + H2O
Mass and charge balanced.
Compounds:
- GTP (MNXM1103553; chebi:37565), C10H12N5O14P3, charge -4, SMILES NC1=NC2=C(N=CN2[C@@H]2O[C@H](COP(=O)([O-])OP(=O)([O-])OP(=O)([O-])[O-])[C@@H](O)[C@H]2O)C(=O)N1
- diphosphate (MNXM11; chebi:33019), HO7P2, charge -3, SMILES [H]OP(=O)([O-])OP(=O)([O-])[O-]
- H(+) (MNXM1; mnx:PROTON), H, charge 1, SMILES [H+]
- guanosine 3'-diphosphate 5'-triphosphate (MNXM1561; chebi:142410), C10H12N5O20P5, charge -6, SMILES NC1=NC2=C(N=CN2[C@@H]2O[C@H](COP(=O)([O-])OP(=O)([O-])OP(=O)([O-])[O-])[C@@H](OP(=O)([O-])OP(=O)([O-])O)[C@H]2O)C(=O)N1
- H2O (WATER; mnx:WATER), H2O, charge 0, SMILES [H]O[H]

The same reaction in each source database:
- BiGG: GTP C10H12N5O14P3 + Diphosphate = Guanosine 3'-diphosphate 5'-triphosphate + H2O H2O
- MetaCyc: pppGpp + H2O => GTP + diphosphate
- Rhea: guanosine 3'-diphosphate 5'-triphosphate + H2O = GTP + diphosphate + H(+)
- SABIO-RK: H2O + Guanosine 3'-diphosphate 5'-triphosphate = Diphosphate + GTP
- ModelSEED: H2O + Guanosine 5'-triphosphate,3'-diphosphate = PPi + GTP

Names: Guanosine 3'-diphosphate 5'-triphosphate 3'-diphosphatase; guanosine 3'-diphosphate 5'-triphosphate 3'-diphosphatase; RXN0-6427.c; guanosine-3',5'-bis(diphosphate) 3'-diphosphatase
EC numbers: 3.1.7.2 (guanosine-3',5'-bis(diphosphate) 3'-diphosphatase)
Source identifiers: BiGG GDPTPDP, MetaCyc RXN0-6427, Rhea 33055, SABIO-RK 14829, ModelSEED rxn26396
MetaNetX MNXR188101
